ZMYM2: innate immunity interactions
Curated in InnateDB. Organism: Homo sapiens.

EED physically associates with ZMYM2 (physical association). anti bait coimmunoprecipitation, epithelial cell, prostate gland, PMID 24457600